Organism: Homo sapiens
Assembly: Heterodimer

Components:
1. BID (BH3-interacting domain death agonist, UniProt P55957), 1 copy
2. BCL2L1 (Bcl-2-like protein 1, UniProt Q07817-1), 1 copy

Evidence: physical interaction evidence used in manual assertion (ECO:0000353); intact:EBI-708176
References: PMID 14634621, PMID 15694340

Complex: BID:BCL-XL complex
Complex Portal accession: CPX-1991
Also called: BID:BCL-XL; BID:BCLXL; BCL-XL:BID; BCLXL:BID

BH3 domain-containing BID interacts with BCL-XL. BCL-XL inhibits BID-induced cytochrome C leakage from mitochondria without ameliorating BID processing or tBID translocation to mitochondria.

Gene Ontology: negative regulation of apoptotic process (GO:0043066); BID-BCL-xl complex (GO:1990346)